Organism: Saccharomyces cerevisiae S288C
EC: 1.14.19.41

Reactions catalysed
5,7,24(28)-Ergostatrienol + Hydrogen Ion + NADPH + Oxygen =>  ergosta-5,7,22,24(28)-tetraen-3-β-ol + NADP + Water

Function
Required to form the C-22(23) double bond in the sterol side chain.

Enzyme or complex: C-22 sterol desaturase (Cytochrome P450 61, ERG5, UniProt P54781)